3-hexaprenyl-4-aminobenzoate (cpd34676) in ModelSEED biochemistry

formula C37H54NO2, charge -1, mass 544.839; SMILES CC(C)=CCC/C(C)=C/CC/C(C)=C/CC/C(C)=C/CC/C(C)=C/CC/C(C)=C/Cc1cc(C(=O)[O-])ccc1N; InChIKey ZBVQLNVIBOLJDL-LAAQXVIISA-M

Synonyms: 3-all trans-hexaprenyl-4-aminobenzoate; 3-hexaprenyl-4-aminobenzoic acid; 4-amino-3-all-trans-hexaprenylbenzoate; HAB

MetaCyc CPD-15190; ChEBI 142618

Formed in:
- ABEE + all-trans-Hexaprenyl diphosphate => PPi + 3-hexaprenyl-4-aminobenzoate (rxn41829)
Consumed in:
- O2 + 2 H+ + 2 Reduced-ferredoxins + 3-hexaprenyl-4-aminobenzoate <=> H2O + 2 Oxidized-ferredoxins + 3-hexaprenyl-4-amino-5-hydroxybenzoate (rxn45021, EC 1.14.15.M57)
- O2 + 2 H+ + 3-hexaprenyl-4-aminobenzoate + 2 reduced [2Fe-2S]-[ferredoxin] <=> H2O + 3-hexaprenyl-4-amino-5-hydroxybenzoate + 2 oxidized [2Fe-2S]-[ferredoxin] (rxn54459)